CPD-19352 (cpd36208) in ModelSEED biochemistry

formula C111H169N4O51P2R, charge -6; SMILES *O[C@H]1[C@H](O)[C@@H](O)[C@H](O[C@H]2[C@H](O)[C@@H](O)[C@H](O[C@H]3[C@@H](O)[C@@H](CO)O[C@@H](OC[C@H]4O[C@@H](O[C@H]5[C@H](O)[C@@H](O)[C@H](O[C@H]6[C@H](O)[C@@H](O)[C@H](O[C@H]7[C@@H](O)[C@@H](CO)O[C@@H](OC[C@H]8O[C@H](OP(=O)([O-])OP(=O)([O-])OC/C=C(/C)CC/C=C(/C)CC/C=C(/C)CC/C=C(/C)CC/C=C(/C)CC/C=C(/C)CC/C=C(/C)CC/C=C(/C)CC/C=C(\C)CC/C=C(\C)CCC=C(C)C)[C@H](NC(C)=O)[C@@H](O)[C@H]8O)[C@@H]7NC(C)=O)O[C@@H]6C(=O)[O-])O[C@@H]5C(=O)[O-])[C@H](NC(C)=O)[C@@H](O)[C@H]4O)[C@@H]3NC(C)=O)O[C@@H]2C(=O)[O-])O[C@@H]1C(=O)[O-]

Synonyms: [beta-D-GlcA-(1->4)-beta-D-GlcA-(1->3)-alpha-D-GalNAc-(1->6)-beta-D-GalNAc]-beta-D-GlcA-(1->4)-beta-D-GlcA-(1->3)-alpha-D-GalNAc-(1->6)-alpha-D-GalNAc-diphospho-ditrans,octacis-undecaprenol; [beta-D-glucuronosyl-(1->4)-beta-D-glucuronosyl-(1->3)-N-acetyl-alpha-D-galactosaminyl-(1->6)-N-acetyl-beta-D-galactosaminyl]n-beta-D-glucuronosyl-(1->4)-beta-D-glucuronosyl-(1->3)-N-acetyl-alpha-D-galactosaminyl-(1->6)-N-acetyl-alpha-D-galactosaminyl-diphospho-ditrans,octacis-undecaprenol; a polyisoprenyl-wall teichuronic acid (B. subtilis 168)

MetaCyc CPD-19352

Formed in:
- beta-D-GlcA-(1->4)-beta-D-GlcA-(1->3)-alpha-D-GalNAc-(1->6)-alpha-D-GalNAc-diphospho-ditrans,octacis-undecaprenol <=> 2 H+ + 2 Bactoprenyl diphosphate + CPD-19352 (rxn44116)
- 2 beta-D-GlcA-(1->4)-beta-D-GlcA-(1->3)-alpha-D-GalNAc-(1->6)-alpha-D-GalNAc-diphospho-ditrans,octacis-undecaprenol <=> H+ + Bactoprenyl diphosphate + CPD-19352 (rxn58383)
Consumed in:
- H2O + GlcNAc-(1->4)-MurNAc-pentapeptide-diphosphoundecaprenol + CPD-19352 <=> 2 H+ + Bactoprenyl diphosphate + di-trans,poly-cis-Undecaprenyl phosphate + Bacillus-Teichuronic-Peptidoglycan (rxn42283, EC 2.7.8.M1)